Caption: Six proteins are known to mediate FLC RNA regulatory process: FCA, FLK, FPA, FY, PCFS4 and PEP. FPA interacts with FCA, and both control alternative polyadenylation of antisense RNAs and 3′-end formation at FLC. FCA interacts with the RNA 3′-end processing protein FY. PCFS4 interacts with FCA and regulates the alternative polyadenylation of FCA. These 4 proteins may present in a protein complex and interplay to repress FLC expression via RNA regulatory processes. FLK which is a plant-specific protein with 3 KH RNA-binding domains suppresses FLC expression and its paralogue PEP promotes FLC expression, but the precise molecular mechanism for both needs to be explored further
Paper: Research progress on the autonomous flowering time pathway in Arabidopsis. Jing-Zhi Cheng, et al. Physiol Mol Biol Plants. 2017 Jul;23(3):477-485. PMC5567719, F1
Pathway figure: Six proteins are known to mediate FLC RNA regulatory process: FCA, FLK, FPA, FY, PCFS4 and PEP
